ZBTB33 (Homo sapiens): relations recorded in PhosphoSitePlus

ZBTB33 has its phosphorylation controlled by AKT1 [PMID 35851744]; RPS6KB1 [PMID 35851744]; SGK1 [PMID 35851744].